Relations of Homo sapiens SLC20A2 in HumanCyc, through Pathway Commons
Pathway Commons derived these pairs by rule from the database's reactions. Any PMIDs belong to those reactions, and may not test the pair.

SLC20A2 catalyses a step that follows the step catalysed by ATP1A1 [PMID 2078500, 2430951, 2477373, 2559024, 2838329, 8288239 and 23 more]; ATP1A2 [PMID 2078500, 2430951, 2477373, 2559024, 2838329, 8288239 and 23 more]; ATP1A3 [PMID 2078500, 2430951, 2477373, 2559024, 2838329, 8288239 and 23 more]; ATP1A4 [PMID 2078500, 2430951, 2477373, 2559024, 2838329, 8288239 and 23 more]; ATP1B1 [PMID 2078500, 2430951, 2477373, 2559024, 2838329, 8288239 and 23 more]; ATP1B2 [PMID 2078500, 2430951, 2477373, 2559024, 2838329, 8288239 and 23 more]; ATP1B3 [PMID 2078500, 2430951, 2477373, 2559024, 2838329, 8288239 and 23 more]; FXYD2 [PMID 2078500, 2430951, 2477373, 2559024, 2838329, 8288239 and 23 more]; NKAIN1 [PMID 12205090, 29216956]; NKAIN2 [PMID 12205090, 29216956]; NKAIN3 [PMID 12205090, 29216956]; NKAIN4 [PMID 12205090, 29216956]; SLC24A2 [PMID 12205090, 29216956]; SLC24A3 [PMID 12205090, 29216956]; SLC24A4 [PMID 12205090, 29216956]; SLC24A5 [PMID 12205090, 29216956]; SLC8A1 [PMID 12205090, 29216956]; SLC8A2 [PMID 12205090, 29216956].
SLC20A2 catalyses a step that precedes the step catalysed by ATP1A1 [PMID 2078500, 2430951, 2477373, 2559024, 2838329, 8288239 and 21 more]; ATP1A2 [PMID 2078500, 2430951, 2477373, 2559024, 2838329, 8288239 and 21 more]; ATP1A3 [PMID 2078500, 2430951, 2477373, 2559024, 2838329, 8288239 and 21 more]; ATP1A4 [PMID 2078500, 2430951, 2477373, 2559024, 2838329, 8288239 and 21 more]; ATP1B1 [PMID 2078500, 2430951, 2477373, 2559024, 2838329, 8288239 and 21 more]; ATP1B2 [PMID 2078500, 2430951, 2477373, 2559024, 2838329, 8288239 and 21 more]; ATP1B3 [PMID 2078500, 2430951, 2477373, 2559024, 2838329, 8288239 and 21 more]; FXYD2 [PMID 2078500, 2430951, 2477373, 2559024, 2838329, 8288239 and 21 more]; NKAIN1 [PMID 12205090, 29216956]; NKAIN2 [PMID 12205090, 29216956]; NKAIN3 [PMID 12205090, 29216956]; NKAIN4 [PMID 12205090, 29216956]; SLC24A2 [PMID 12205090, 29216956]; SLC24A3 [PMID 12205090, 29216956]; SLC24A4 [PMID 12205090, 29216956]; SLC24A5 [PMID 2078500, 8288239, 8302848, 8327470, 10198426, 10329428 and 11 more]; SLC8A1 [PMID 12205090, 29216956]; SLC8A2 [PMID 12205090, 29216956].